MNXR111068: 5alpha-campestan-3-one:NADP+ delta4-oxidoreductase

Reaction: H(+) + campest-4-en-3-one + NADPH = NADP(+) + 5alpha-campestan-3-one
Mass and charge balanced.
Compounds:
- H(+) (MNXM1; mnx:PROTON), H, charge 1, SMILES [H+]
- campest-4-en-3-one (MNXM735332; chebi:18534), C28H46O, charge 0, SMILES CC(C)[C@H](C)CC[C@@H](C)[C@H]1CC[C@H]2[C@@H]3CCC4=CC(=O)CC[C@]4(C)[C@H]3CC[C@]12C
- NADPH (MNXM738702; chebi:57783), C21H26N7O17P3, charge -4, SMILES NC(=O)C1=CN([C@@H]2O[C@H](COP(=O)([O-])OP(=O)([O-])OC[C@H]3O[C@@H](N4C=NC5=C4N=CN=C5N)[C@H](OP(=O)([O-])[O-])[C@@H]3O)[C@@H](O)[C@H]2O)C=CC1
- NADP(+) (MNXM5; chebi:58349), C21H25N7O17P3, charge -3, SMILES NC(=O)C1=CC=C[N+]([C@@H]2O[C@H](COP(=O)([O-])OP(=O)([O-])OC[C@H]3O[C@@H](N4C=NC5=C4N=CN=C5N)[C@H](OP(=O)([O-])[O-])[C@@H]3O)[C@@H](O)[C@H]2O)=C1
- 5alpha-campestan-3-one (MNXM735167; chebi:18533), C28H48O, charge 0, SMILES CC(C)[C@H](C)CC[C@@H](C)[C@H]1CC[C@H]2[C@@H]3CC[C@H]4CC(=O)CC[C@]4(C)[C@H]3CC[C@]12C
EC numbers: 1.3.1.-; 1.3.1.22 (3-oxo-5alpha-steroid 4-dehydrogenase (NADP(+))); 1.3.99.-

The same reaction in each source database:
- KEGG R07429 (5alpha-campestan-3-one:NADP+ delta4-oxidoreductase): Campest-4-en-3-one + NADPH + H+ <=> 5alpha-Campestan-3-one + NADP+
- MetaCyc RXN-711: (5alpha)-campestan-3-one + NADP+ <= H+ + campest-4-en-3-one + NADPH
- Rhea 54416: 5alpha-campestan-3-one + NADP(+) = campest-4-en-3-one + NADPH + H(+)
- SABIO-RK 15849: H+ + NADPH + Campest-4-en-3-one = NADP+ + 5alpha-Campestan-3-one
- ModelSEED rxn07273 (Campest-4-en-3-one,NADPH:steroid 5alpha-reductase; 5alpha-campestan-3-one:NADP+ delta4-oxidoreductase; R07429): NADPH + H+ + Campest-4-en-3-one = NADP + 5alpha-Campestan-3-one
